Organism: Mus musculus
Source: CORUM 5.0

Subunits:
Dhx15
Nlrp6

Complex: Dhx15-Nlrp6 complex